Control of Rho1 activity through the cell cycle
Regulation of Cell Wall Biogenesis in Saccharomyces cerevisiae: The Cell Wall Integrity Signaling Pathway. David E. Levin. Genetics. 2011 Dec;189(4):1145-1175. PMC3241422, F10

Control of Rho1 activity through the cell cycle. Rho1 is activated at three sites through the cell cycle: the incipient bud site and bud tip during wall expansion, the mother/bud neck during mitosis, and between the septin rings during cytokinesis. Rho1’s recruitment and activation at these sites involves different regulators and is likely to result in the activation of only a subset of effectors. The secondary septum is cell wall material that is distinct from the primary septum, which is chitin produced by Chs2. GS, glucan synthase; CAR, contractile actin ring.

Candidate Homo sapiens genes, from OCR of the figure and alias matching: MID2, ROM1, LRG1
